C1c-C1d:*-O1a:C1a+C1a+C2b-C1a+C1a+C3b; C2b-C3b:*-*:C1c+N2b-C1d+N3a; N2b-N3a:O1b-*:C2b-C3b
KEGG reaction class RC03032 (atom-type changes at the reaction centre, the different atoms and the matched atoms)

Substrate-product pairs:
Acetone cyanohydrin / (E)-2-Methylpropanal oxime
Acetone cyanohydrin / (Z)-2-Methylpropanal oxime

Reactions:
(Z)-2-Methylpropanal oxime + NADPH + H+ + Oxygen <=> Acetone cyanohydrin + NADP+ + 2 H2O (R10038)
(E)-2-Methylpropanal oxime + [Reduced NADPH---hemoprotein reductase] + Oxygen <=> Acetone cyanohydrin + [Oxidized NADPH---hemoprotein reductase] + 2 H2O (R11598)

Pathways:
Cyanoamino acid metabolism (rn00460)
